brassinosteroid 6-oxygenase
Rhea reaction RHEA:70043

Enzyme classification: EC 1.14.14.179, brassinosteroid 6-oxygenase
Equation: 6-deoxoteasterone + 2 reduced [NADPH--hemoprotein reductase] + 2 O2 = teasterone + 2 oxidized [NADPH--hemoprotein reductase] + 3 H2O + 2 H(+)
Left side:
- 6-deoxoteasterone: CHEBI:20716; formula C28H50O3, charge 0; SMILES CC(C)[C@H](C)[C@@H](O)[C@H](O)[C@@H](C)[C@H]1CC[C@H]2[C@@H]3CC[C@H]4C[C@@H](O)CC[C@]4(C)[C@H]3CC[C@]12C
- 2 x reduced [NADPH--hemoprotein reductase]: GENERIC:11964; reactive part FMNH2 (CHEBI:57618)
- 2 x O2 [dioxygen]: CHEBI:15379; formula O2, charge 0; SMILES O=O
Right side:
- teasterone: CHEBI:26863; formula C28H48O4, charge 0; SMILES CC(C)[C@H](C)[C@@H](O)[C@H](O)[C@@H](C)[C@H]1CC[C@H]2[C@@H]3CC(=O)[C@H]4C[C@@H](O)CC[C@]4(C)[C@H]3CC[C@]12C
- 2 x oxidized [NADPH--hemoprotein reductase]: GENERIC:11965; reactive part FMN (CHEBI:58210)
- 2 x H(+) [hydron]: CHEBI:15378; formula H, charge 1; SMILES [H+]
- 3 x H2O [water]: CHEBI:15377; formula H2O, charge 0; SMILES O
Reaction SMILES (left to right): [H][C@@]12CC[C@]3([H])[C@]([H])(CC[C@@]4(C)[C@@]3([H])CC[C@]4([H])[C@H](C)[C@@H](O)[C@H](O)[C@@H](C)C(C)C)[C@@]1(C)CC[C@H](O)C2.CC1=C(C)C=C2C(=C1)NC1=C(NC(=O)NC1=O)N2C[C@H](O)[C@H](O)[C@H](O)COP(=O)([O-])[O-].CC1=C(C)C=C2C(=C1)NC1=C(NC(=O)NC1=O)N2C[C@H](O)[C@H](O)[C@H](O)COP(=O)([O-])[O-].O=O.O=O>>[H][C@@]12CC(=O)[C@@]3([H])C[C@@H](O)CC[C@]3(C)[C@@]1([H])CC[C@@]1(C)[C@@]2([H])CC[C@]1([H])[C@H](C)[C@@H](O)[C@H](O)[C@@H](C)C(C)C.CC1=C(C)C=C2C(=C1)/N=C1/C(=O)[N-]C(=O)N=C1N2C[C@H](O)[C@H](O)[C@H](O)COP(=O)([O-])[O-].CC1=C(C)C=C2C(=C1)/N=C1/C(=O)[N-]C(=O)N=C1N2C[C@H](O)[C@H](O)[C@H](O)COP(=O)([O-])[O-].[H]O[H].[H]O[H].[H]O[H].[H+].[H+]
Status: approved, chemically balanced.
Cross-references: MetaCyc RXN-22829; KEGG R07455
Comment: Multi-step reaction: RHEA:69959 and RHEA:69963

Enzymes curated in Swiss-Prot (4 proteins, 3 organisms):
- Arabidopsis thaliana (Mouse-ear cress): CYP85A2, Cytochrome P450 85A2 (Q940V4; physiological direction left-to-right; experimental; PMID:11402205); CYP85A1, Cytochrome P450 85A1 (Q9FMA5; physiological direction left-to-right; experimental; PMID:11402205)
- Brachypodium distachyon (Purple false brome) (Trachynia distachya): CYP85A1, Cytochrome P450 85A1 (I1GQE7; physiological direction left-to-right; experimental; PMID:32146811)
- Oryza sativa subsp. japonica (Rice): CYP85A1, Cytochrome P450 85A1 (Q8GSQ1; physiological direction left-to-right; experimental; PMID:12427982, PMID:12445121)

Literature: PMID:12529536, PMID:11402205
